Causal activity model. Organism: Danio rerio.

1. activity of bcl3 [mutant phenotype: PMID 41439955]
   is causally upstream of or within regulation of inflammatory response [mutant phenotype: PMID 41439955]

Gene products: bcl3

Model: Regulation of inflammatory response enabled by bcl3 Drer